Pathway: oxidative phosphorylation
Organism: Raphanus sativus (Radish) (Raphanus raphanistrum var. sativus)

Class: Energy metabolism

Member: Cytochrome c oxidase subunit 1, gene COX1, UniProt P60621, EC 7.1.1.9
  4 Fe(II)-[cytochrome c] + O2 + 8 H(+)(in) => 4 Fe(III)-[cytochrome c] + 2 H2O + 4 H(+)(out) [RHEA:11436]
  Cofactors: heme, Cu cation
  Location: Mitochondrion inner membrane; Multi-pass membrane protein
  Evidence for the pathway: by similarity
